7-cyano-7-deazaguanine biosynthesis in Rickettsia rickettsii (strain Sheila Smith)

Class: Purine metabolism

Member: 7-cyano-7-deazaguanine synthase, gene queC (A1G_05935), UniProt A8GTC6, EC 6.3.4.20
  7-carboxy-7-carbaguanine + NH4(+) + 2 ATP => 7-cyano-7-carbaguanine + 2 AMP + 2 diphosphate + 2 H(+) [RHEA:27982]
  7-carboxy-7-carbaguanine + ATP + H(+) => 7-carboxyadenylyl-7-carbaguanine + diphosphate [RHEA:85175]
  7-carboxyadenylyl-7-carbaguanine + NH4(+) => 7-amido-7-carbaguanine + AMP + 2 H(+) [RHEA:85179]
  7-amido-7-carbaguanine + ATP => 7-iminomethyladenylyl-7-carbaguanine + diphosphate [RHEA:85183]
  7-iminomethyladenylyl-7-carbaguanine => 7-cyano-7-carbaguanine + AMP + H(+) [RHEA:85187]
  Cofactors: Zn(2+)
  Evidence for the pathway: by sequence model
